A KEGG organism pathway
Organism: Homo sapiens (human) (Eukaryotes > Animals > Mammals > Primates)

## Interactions and regulation
* ADRA1D group (ADRA1D, ADRA1B, ADRA1A, ADRA2A, ADRA2B, ADRA2C, AGTR1, EDNRA, EDNRB) activates GNA11/GNAQ and GNA13/GNA12.
* ADRA1D group indirectly activates TRPC6.
* GNA11/GNAQ activates PLCB1 group (PLCB1, PLCB2, PLCB3, PLCB4).
* PLCB1 group activates D-myo-Inositol 1,4,5-trisphosphate.
* D-myo-Inositol 1,4,5-trisphosphate activates ITPR1/ITPR2/ITPR3.
* GNA13/GNA12 indirectly activates RHOA.
* RHOA activates ROCK1/ROCK2.
* ROCK1/ROCK2 inhibits PPP1R12A group (PPP1R12A, PPP1CA, PPP1CB, PPP1CC) by phosphorylation.
* PPP1R12A group inhibits MYL9 by phosphorylation.
* PPP3CA group (PPP3CA, PPP3CB, PPP3CC, PPP3R1, PPP3R2) activates NFATC1 group (NFATC1, NFATC2, NFATC3, NFATC4) by dephosphorylation.
* NFATC1 group binds MEF2B group (MEF2B, MEF2A, MEF2C, MEF2D, BORCS8-MEF2B) and the complex of GATA4 + SRF.
* NFATC1 group induces expression of MYH6/MYH7, NPPB and TRPC6.
* Calcium cation activates CALML6 group (CALML6, CALML5, CALM1, CALM2, CALM3, CALML3, CALML4).
* CALML6 group activates MYLK4 group (MYLK4, MYLK, MYLK2, MYLK3).
* MYLK4 group activates MYL9 by phosphorylation.
* NPPA activates NPR1.
* NPR1 activates 3',5'-Cyclic GMP.
* 3',5'-Cyclic GMP activates PRKG1/PRKG2, CNGB1/CNGA1, PDE2A and GMP.
* 3',5'-Cyclic GMP inhibits PDE3A/PDE3B.
* PRKG1/PRKG2 activates SLC8A2/SLC8A1/SLC8A3, ATP1B4 group (ATP1B4, ATP1A1, ATP1A2, ATP1A3, ATP1A4, ATP1B1, ATP1B2, ATP1B3, FXYD2) and ATP2B1 group (ATP2B1, ATP2B2, ATP2B3, ATP2B4).
* PRKG1/PRKG2 indirectly activates PRKCE.
* PRKG1/PRKG2 activates KCNMB2 group (KCNMB2, KCNU1, KCNMB3, KCNMB4, KCNMA1, KCNMB1), RGS2, GTF2I/GTF2IRD1, IRAG1, PLN, CREB3 group (CREB3, CREB1, ATF2, ATF6B, CREB3L4, ATF4, CREB3L2, CREB3L3, CREB3L1, CREB5), BAD, VASP, RAF1 and PPP1R12A group by phosphorylation.
* PRKG1/PRKG2 inhibits TRPC6, CACNA1C group (CACNA1C, CACNA1D, CACNA1F, CACNA1S) and PLCB1 group by phosphorylation.
* RGS2 indirectly inhibits GNA11/GNAQ.
* KCNMB2 group inhibits CACNA1C group.
* IRAG1 inhibits ITPR1/ITPR2/ITPR3.
* PLN binds ATP2A1/ATP2A2/ATP2A3.
* PRKCE activates KCNJ8.
* RAF1 activates MAP2K1/MAP2K2 by phosphorylation.
* MAP2K1/MAP2K2 activates MAPK1/MAPK3 by phosphorylation.
* NPPB activates NPR1.
* NPPC activates NPR2.
* NPR2 activates 3',5'-Cyclic GMP.
* ADCY1 group (ADCY1, ADCY2, ADCY3, ADCY5, ADCY6, ADCY7, ADCY8, ADCY9, ADCY4) activates 3',5'-Cyclic AMP.
* Hydrogen peroxide indirectly activates PRKCE.
* PRKCE inhibits PPIF group (PPIF, SLC25A4, SLC25A5, SLC25A6, VDAC1, VDAC2, VDAC3, SLC25A31).
* INS activates INSR.
* INSR activates IRS1/IRS4/IRS2.
* IRS1/IRS4/IRS2 activates PIK3R6/PIK3R5/PIK3CG.
* PIK3R6/PIK3R5/PIK3CG activates AKT3/AKT1/AKT2.
* AKT3/AKT1/AKT2 activates NOS3 by phosphorylation.
* NOS3 activates Nitric oxide.
* Nitric oxide activates GUCY1A2/GUCY1A1/GUCY1B1.
* GUCY1A2/GUCY1A1/GUCY1B1 activates 3',5'-Cyclic GMP.
* KNG1 activates BDKRB2.
* BDKRB2 activates GNAI1/GNAI2/GNAI3.
* GNAI1/GNAI2/GNAI3 activates PIK3R6/PIK3R5/PIK3CG.
* Adenosine activates ADORA1/ADORA3.
* ADORA1/ADORA3 activates GNAI1/GNAI2/GNAI3.
* OPRD1 activates GNAI1/GNAI2/GNAI3.
* ADRB1/ADRB2/ADRB3 activates GNAI1/GNAI2/GNAI3.
* GNAI1/GNAI2/GNAI3 activates NOS3.

## Genes
* AKT3 (10000): AKT serine/threonine kinase 3 [K04456; EC 2.7.11.1]
* MEF2B (100271849): myocyte enhancer factor 2B [K09261]
* PPIF (10105): peptidylprolyl isomerase F [K09565; EC 5.2.1.8]
* KCNMB2 (10242): potassium calcium-activated channel subfamily M regulatory beta subunit 2 [K04938]
* IRAG1 (10335): inositol 1,4,5-triphosphate receptor associated 1 [K12337]
* MYL9 (10398): myosin light chain 9 [K12755]
* CREB3 (10488): cAMP responsive element binding protein 3 [K09048]
* GNA13 (10672): G protein subunit alpha 13 [K04639]
* ADCY1 (107): adenylate cyclase 1 [K08041; EC 4.6.1.1]
* ADCY2 (108): adenylate cyclase 2 [K08042; EC 4.6.1.1]
* ADCY3 (109): adenylate cyclase 3 [K08043; EC 4.6.1.1]
* ADCY5 (111): adenylate cyclase 5 [K08045; EC 4.6.1.1]
* ADCY6 (112): adenylate cyclase 6 [K08046; EC 4.6.1.1]
* ADCY7 (113): adenylate cyclase 7 [K08047; EC 4.6.1.1]
* ADCY8 (114): adenylate cyclase 8 [K08048; EC 4.6.1.1]
* ADCY9 (115): adenylate cyclase 9 [K08049; EC 4.6.1.1]
* CNGB1 (1258): cyclic nucleotide gated channel subunit beta 1 [K04952]
* CNGA1 (1259): cyclic nucleotide gated channel subunit alpha 1 [K04948]
* ADORA1 (134): adenosine A1 receptor [K04265]
* CREB1 (1385): cAMP responsive element binding protein 1 [K05870]
* ATF2 (1386): activating transcription factor 2 [K04450]
* ATF6B (1388): activating transcription factor 6 beta [K09049]
* ADORA3 (140): adenosine A3 receptor [K04268]
* ADRA1D (146): adrenoceptor alpha 1D [K04137]
* PIK3R6 (146850): phosphoinositide-3-kinase regulatory subunit 6 [K21290]
* ADRA1B (147): adrenoceptor alpha 1B [K04136]
* ADRA1A (148): adrenoceptor alpha 1A [K04135]
* CREB3L4 (148327): cAMP responsive element binding protein 3 like 4 [K09048]
* ADRA2A (150): adrenoceptor alpha 2A [K04138]
* ADRA2B (151): adrenoceptor alpha 2B [K04139]
* ADRA2C (152): adrenoceptor alpha 2C [K04140]
* ADRB1 (153): adrenoceptor beta 1 [K04141]
* ADRB2 (154): adrenoceptor beta 2 [K04142]
* ADRB3 (155): adrenoceptor beta 3 [K04143]
* KCNU1 (157855): potassium calcium-activated channel subfamily U member 1 [K05274]
* CALML6 (163688): calmodulin like 6 [K02183]
* AGTR1 (185): angiotensin II receptor type 1 [K04166]
* EDNRA (1909): endothelin receptor type A [K04197]
* EDNRB (1910): endothelin receptor type B [K04198]
* ADCY4 (196883): adenylate cyclase 4 [K08044; EC 4.6.1.1]
* AKT1 (207): AKT serine/threonine kinase 1 [K04456; EC 2.7.11.1]
* AKT2 (208): AKT serine/threonine kinase 2 [K04456; EC 2.7.11.1]
* PLCB1 (23236): phospholipase C beta 1 [K05858; EC 3.1.4.11]
* ATP1B4 (23439): ATPase Na+/K+ transporting family member beta 4 [K01540]
* PIK3R5 (23533): phosphoinositide-3-kinase regulatory subunit 5 [K21290]
* GATA4 (2626): GATA binding protein 4 [K09183]
* KCNMB3 (27094): potassium calcium-activated channel subfamily M regulatory beta subunit 3 [K04939]
* KCNMB4 (27345): potassium calcium-activated channel subfamily M regulatory beta subunit 4 [K04941]
* GNA11 (2767): G protein subunit alpha 11 [K04635]
* GNA12 (2768): G protein subunit alpha 12 [K04346]
* GNAI1 (2770): G protein subunit alpha i1 [K04630]
* GNAI2 (2771): G protein subunit alpha i2 [K04630]
* GNAI3 (2773): G protein subunit alpha i3 [K04630]
* GNAQ (2776): G protein subunit alpha q [K04634]
* SLC25A4 (291): solute carrier family 25 member 4 [K05863]
* SLC25A5 (292): solute carrier family 25 member 5 [K05863]
* SLC25A6 (293): solute carrier family 25 member 6 [K05863]
* GTF2I (2969): general transcription factor IIi [K03121]
* GUCY1A2 (2977): guanylate cyclase 1 soluble subunit alpha 2 [K12318; EC 4.6.1.2]
* GUCY1A1 (2982): guanylate cyclase 1 soluble subunit alpha 1 [K12318; EC 4.6.1.2]
* GUCY1B1 (2983): guanylate cyclase 1 soluble subunit beta 1 [K12319; EC 4.6.1.2]
* MYLK4 (340156): myosin light chain kinase family member 4 [K00907; EC 2.7.11.18]
* INS (3630): insulin [K04526]
* INSR (3643): insulin receptor [K04527; EC 2.7.10.1]
* IRS1 (3667): insulin receptor substrate 1 [K16172]
* ITPR1 (3708): inositol 1,4,5-trisphosphate receptor type 1 [K04958]
* ITPR2 (3709): inositol 1,4,5-trisphosphate receptor type 2 [K04959]
* ITPR3 (3710): inositol 1,4,5-trisphosphate receptor type 3 [K04960]
* KCNJ8 (3764): potassium inwardly rectifying channel subfamily J member 8 [K05001]
* KCNMA1 (3778): potassium calcium-activated channel subfamily M alpha 1 [K04936]
* KCNMB1 (3779): potassium calcium-activated channel subfamily M regulatory beta subunit 1 [K04937]
* KNG1 (3827): kininogen 1 [K03898]
* RHOA (387): ras homolog family member A [K04513]
* MEF2A (4205): myocyte enhancer factor 2A [K09260]
* BORCS8-MEF2B (4207): BORCS8-MEF2B readthrough [K09261]
* MEF2C (4208): myocyte enhancer factor 2C [K04454]
* MEF2D (4209): myocyte enhancer factor 2D [K09262]
* MYH6 (4624): myosin heavy chain 6 [K17751]
* MYH7 (4625): myosin heavy chain 7 [K17751]
* MYLK (4638): myosin light chain kinase [K00907; EC 2.7.11.18]
* PPP1R12A (4659): protein phosphatase 1 regulatory subunit 12A [K06270]
* ATF4 (468): activating transcription factor 4 [K04374]
* ATP1A1 (476): ATPase Na+/K+ transporting subunit alpha 1 [K01539; EC 7.2.2.13]
* ATP1A2 (477): ATPase Na+/K+ transporting subunit alpha 2 [K01539; EC 7.2.2.13]
* NFATC1 (4772): nuclear factor of activated T cells 1 [K04446]
* NFATC2 (4773): nuclear factor of activated T cells 2 [K04446, K17332]
* NFATC3 (4775): nuclear factor of activated T cells 3 [K04446, K17333]
* NFATC4 (4776): nuclear factor of activated T cells 4 [K04446, K17334]
* ATP1A3 (478): ATPase Na+/K+ transporting subunit alpha 3 [K01539; EC 7.2.2.13]
* ATP1A4 (480): ATPase Na+/K+ transporting subunit alpha 4 [K01539; EC 7.2.2.13]
* ATP1B1 (481): ATPase Na+/K+ transporting subunit beta 1 [K01540]
* ATP1B2 (482): ATPase Na+/K+ transporting subunit beta 2 [K01540]
* ATP1B3 (483): ATPase Na+/K+ transporting subunit beta 3 [K01540]
* NOS3 (4846): nitric oxide synthase 3 [K13242; EC 1.14.13.39]
* FXYD2 (486): FXYD domain containing ion transport regulator 2 [K01538]
* ATP2A1 (487): ATPase sarcoplasmic/endoplasmic reticulum Ca2+ transporting 1 [K05853; EC 7.2.2.10]
* NPPA (4878): natriuretic peptide A [K12334]
* NPPB (4879): natriuretic peptide B [K12335]
* ATP2A2 (488): ATPase sarcoplasmic/endoplasmic reticulum Ca2+ transporting 2 [K05853; EC 7.2.2.10]
* NPPC (4880): natriuretic peptide C [K12336]
* NPR1 (4881): natriuretic peptide receptor 1 [K12323; EC 4.6.1.2]
* NPR2 (4882): natriuretic peptide receptor 2 [K12324; EC 4.6.1.2]
* ATP2A3 (489): ATPase sarcoplasmic/endoplasmic reticulum Ca2+ transporting 3 [K05853; EC 7.2.2.10]
* ATP2B1 (490): ATPase plasma membrane Ca2+ transporting 1 [K05850; EC 7.2.2.10]
* ATP2B2 (491): ATPase plasma membrane Ca2+ transporting 2 [K05850; EC 7.2.2.10]
* ATP2B3 (492): ATPase plasma membrane Ca2+ transporting 3 [K05850; EC 7.2.2.10]
* ATP2B4 (493): ATPase plasma membrane Ca2+ transporting 4 [K05850; EC 7.2.2.10]
* OPRD1 (4985): opioid receptor delta 1 [K04213]
* PDE2A (5138): phosphodiesterase 2A [K18283; EC 3.1.4.17]
* PDE3A (5139): phosphodiesterase 3A [K13296, K19021; EC 3.1.4.17, 3.1.4.17]
* PDE3B (5140): phosphodiesterase 3B [K13296; EC 3.1.4.17]
* CALML5 (51806): calmodulin like 5 [K02183]
* PIK3CG (5294): phosphatidylinositol-4,5-bisphosphate 3-kinase catalytic subunit gamma [K21289; EC 2.7.1.153]
* PLCB2 (5330): phospholipase C beta 2 [K05858; EC 3.1.4.11]
* PLCB3 (5331): phospholipase C beta 3 [K05858; EC 3.1.4.11]
* PLCB4 (5332): phospholipase C beta 4 [K05858; EC 3.1.4.11]
* PLN (5350): phospholamban [K05852]
* PPP1CA (5499): protein phosphatase 1 catalytic subunit alpha [K06269; EC 3.1.3.16]
* PPP1CB (5500): protein phosphatase 1 catalytic subunit beta [K06269; EC 3.1.3.16]
* PPP1CC (5501): protein phosphatase 1 catalytic subunit gamma [K06269; EC 3.1.3.16]
* PPP3CA (5530): protein phosphatase 3 catalytic subunit alpha [K04348; EC 3.1.3.16]
* PPP3CB (5532): protein phosphatase 3 catalytic subunit beta [K04348; EC 3.1.3.16]
* PPP3CC (5533): protein phosphatase 3 catalytic subunit gamma [K04348; EC 3.1.3.16]
* PPP3R1 (5534): protein phosphatase 3 regulatory subunit B, alpha [K06268]
* PPP3R2 (5535): protein phosphatase 3 regulatory subunit B, beta [K06268]
* PRKCE (5581): protein kinase C epsilon [K18050; EC 2.7.11.13]
* PRKG1 (5592): protein kinase cGMP-dependent 1 [K07376; EC 2.7.11.12]
* PRKG2 (5593): protein kinase cGMP-dependent 2 [K07376, K19477; EC 2.7.11.12, 2.7.11.12]
* MAPK1 (5594): mitogen-activated protein kinase 1 [K04371; EC 2.7.11.24]
* MAPK3 (5595): mitogen-activated protein kinase 3 [K04371; EC 2.7.11.24]
* MAP2K1 (5604): mitogen-activated protein kinase kinase 1 [K04368; EC 2.7.12.2]
* MAP2K2 (5605): mitogen-activated protein kinase kinase 2 [K04369; EC 2.7.12.2]
* BAD (572): BCL2 associated agonist of cell death [K02158]
* RAF1 (5894): Raf-1 proto-oncogene, serine/threonine kinase [K04366; EC 2.7.11.1]
* RGS2 (5997): regulator of G protein signaling 2 [K18154]
* ROCK1 (6093): Rho associated coiled-coil containing protein kinase 1 [K04514; EC 2.7.11.39]
* BDKRB2 (624): bradykinin receptor B2 [K03916]
* CREB3L2 (64764): cAMP responsive element binding protein 3 like 2 [K09048]
* SLC8A2 (6543): solute carrier family 8 member A2 [K05849]
* SLC8A1 (6546): solute carrier family 8 member A1 [K05849]
* SLC8A3 (6547): solute carrier family 8 member A3 [K05849]
* SRF (6722): serum response factor [K04378]
* TRPC6 (7225): transient receptor potential cation channel subfamily C member 6 [K04969]
* VASP (7408): vasodilator stimulated phosphoprotein [K06274]
* VDAC1 (7416): voltage dependent anion channel 1 [K05862]
* VDAC2 (7417): voltage dependent anion channel 2 [K15040]
* VDAC3 (7419): voltage dependent anion channel 3 [K15041]
* CACNA1C (775): calcium voltage-gated channel subunit alpha1 C [K04850]
* CACNA1D (776): calcium voltage-gated channel subunit alpha1 D [K04851]
* CACNA1F (778): calcium voltage-gated channel subunit alpha1 F [K04853]
* CACNA1S (779): calcium voltage-gated channel subunit alpha1 S [K04857]
* CALM1 (801): calmodulin 1 [K02183]
* CALM2 (805): calmodulin 2 [K02183]
* CALM3 (808): calmodulin 3 [K02183]
* CALML3 (810): calmodulin like 3 [K02183]
* SLC25A31 (83447): solute carrier family 25 member 31 [K05863]
* CREB3L3 (84699): cAMP responsive element binding protein 3 like 3 [K09048]
* IRS4 (8471): insulin receptor substrate 4 [K17446]
* MYLK2 (85366): myosin light chain kinase 2 [K00907; EC 2.7.11.18]
* PDE5A (8654): phosphodiesterase 5A [K13762; EC 3.1.4.35]
* IRS2 (8660): insulin receptor substrate 2 [K07187]
* CREB3L1 (90993): cAMP responsive element binding protein 3 like 1 [K09048]
* MYLK3 (91807): myosin light chain kinase 3 [K00907; EC 2.7.11.18]
* CALML4 (91860): calmodulin like 4 [K02183]
* ROCK2 (9475): Rho associated coiled-coil containing protein kinase 2 [K04514, K17388; EC 2.7.11.39, 2.7.11.39]
* CREB5 (9586): cAMP responsive element binding protein 5 [K09047]

## Compounds on the reference map, across all species
AMP; Hydrogen peroxide; Calcium cation; GMP; Adenosine; Potassium cation; Nitric oxide; 3',5'-Cyclic AMP; 3',5'-Cyclic GMP; D-myo-Inositol 1,4,5-trisphosphate

Name of this pathway: cGMP-PKG signaling pathway - Homo sapiens (human)
KEGG pathway hsa04022
Class: Environmental Information Processing > Signal transduction

Cyclic GMP (cGMP) is the intracellular second messenger that mediates the action of nitric oxide (NO) and natriuretic peptides (NPs), regulating a broad array of physiologic processes. The elevated intracellular cGMP level exerts its physiological action through two forms of cGMP-dependent protein kinase (PKG), cGMP-regulated phosphodiesterases (PDE2, PDE3) and cGMP-gated cation channels, among which PKGs might be the primary mediator. PKG1 isoform-specific activation of established substrates leads to reduction of cytosolic calcium concentration and/or decrease in the sensitivity of myofilaments to Ca2+ (Ca2+-desensitization), resulting in smooth muscle relaxation. In cardiac myocyte, PKG directly phosphorylates a member of the transient potential receptor canonical channel family, TRPC6, suppressing this nonselective ion channel's Ca2+ conductance, G-alpha-q agonist-induced NFAT activation, and myocyte hypertrophic responses. PKG also opens mitochondrial ATP-sensitive K+ (mitoKATP) channels and subsequent release of ROS triggers cardioprotection.

## Drugs
* Epinephrine (USP/INN); Aminophylline (USP/INN); Inamrinone (USP); Carvedilol (JP18/USP/INN); Clonidine (JAN/USP/INN); Dipyridamole (JP18/USP/INN); Theophylline (JP18); Timolol (USAN); Methyldopa (USP); Milrinone (JAN/USP/INN); Nadolol (JP18/USP/INN); Betaxolol hydrochloride (JP18/USP); Carteolol hydrochloride (JP18/USP); Labetalol hydrochloride (JP18/USP); Timolol maleate (JP18/USP); Clonidine hydrochloride (JP18/USP); Guanfacine hydrochloride (JAN/USP); Terazosin hydrochloride (USP); Bepridil hydrochloride (USAN); Dobutamine hydrochloride (JP18/USP); Bisoprolol fumarate (JP18/USP); Amiodarone hydrochloride (JP18/USP); Methylergonovine maleate (USP); Epinephrine hydrochloride (JAN); Tamsulosin hydrochloride (JP18/USP); Ergonovine maleate (USP); Trapidil (JP18/INN); Bucladesine sodium (JAN); Ibudilast (JP18/INN); Amosulalol hydrochloride (JP18); Etilefrine hydrochloride (JP18); Nipradilol (JAN/INN); Alfuzosin hydrochloride (JAN/USAN); Theophylline sodium acetate (JAN); Proxyphylline (JAN/INN); Nicorandil (JP18/USAN/INN); Arotinolol hydrochloride (JP18); Fasudil hydrochloride (JAN); Cilostazol (JP18/USP/INN); Indenolol hydrochloride (JP18); Silodosin (JP18/INN); Oxtriphylline (USP); Inamrinone ethylenelactate; Milrinone lactate; Epinephrine bitartrate (USP); Papaverine hydrochloride (JP18/USP); Sildenafil citrate (JAN/USP); Bisoprolol (JAN/USAN/INN); Vardenafil dihydrochoride (USAN); Adrenalone (USAN/INN); Amiodarone (USAN/INN); Arbutamine hydrochloride (USAN); Bamifylline hydrochloride (USAN); Fasudil hydrochloride hydrate (JAN); Bunolol hydrochloride (USAN); Avanafil (USAN/INN); Vardenafil hydrochloride hydrate (JAN); Carperitide (USAN/INN); Carvedilol phosphate (USAN); Dasantafil (USAN/INN); Dobutamine (USAN/INN); Dopexamine (USAN/INN); Dopexamine hydrochloride (USAN); Doxofylline (USAN/INN); Edonentan (USAN); Enoximone (USAN/INN); Imazodan hydrochloride (USAN); Imciromab pentetate (USAN); Indolidan (USAN/INN); Isomazole hydrochloride (USAN); Levobetaxolol hydrochloride (USAN); Levosimendan (USAN/INN); Lixazinone sulfate (USAN); Moxonidine (USAN/INN); Aminophylline hydrate (JP18); Piroximone (USAN); Racepinephrine (USP/INN); Racepinephrine hydrochloride (USP); Solabegron hydrochloride (USAN); Theophylline (USP); Theophylline sodium glycinate (USP); Bedoradrine sulfate (USAN); Yohimbine hydrochloride (USP); Alfuzosin (INN); Mepindolol (INN); Papaverine (BAN); Papaverine sulfate; Amosulalol (INN); Arotinolol (INN); Bamifylline (INN); Bepridil (INN); Betaxolol (INN); Bucladesine (INN); Adrenalone hydrochloride; Carteolol (INN); Ergometrine (INN); Ergotamine (INN); Etilefrine (INN); Fasudil (INN); Guanfacine (INN); Indenolol (INN); Labetalol (INN); Methyldopa (INN); Methylergometrine (INN); Rilmenidine (INN); Sildenafil (INN); Tamsulosin (INN); Terazosin (INN); Timolol (INN); Vardenafil (USAN/INN); Yohimbine (DCF); Theosalicin (JAN); Vardenafil hydrochloride (USP); Udenafil (USAN/INN); Cenderitide (USAN); Piclidenoson (USAN/INN); Netarsudil (USAN/INN); Netarsudil mesylate (USAN); Namodenoson (USAN/INN); Vosoritide (USAN/INN); Vatinoxan (USAN); Vatinoxan hydrochloride (USAN); Terazosin hydrochloride anhydrous; Aminophylline dihydrate; Ensifentrine (USAN/INN); Sparsentan (USAN/INN); Centhaquine (USAN); Centhaquine citrate (USAN); Mavacamten (JAN/USAN/INN); Zagociguat (USAN/INN); Dibutepinephrine (USAN/INN); Dibutepinephrine hydrochloride (USAN)

## Related pathways
* MAPK signaling pathway; Calcium signaling pathway; PI3K-Akt signaling pathway; Apoptosis; Vascular smooth muscle contraction; Phototransduction

## References
* Francis SH et al. cGMP-dependent protein kinases and cGMP phosphodiesterases in nitric oxide and cGMP action. Pharmacol Rev 62:525-63 (2010) doi:10.1124/pr.110.002907
* Feil R and Kemp-Harper B. cGMP signalling: from bench to bedside. Conference on cGMP generators, effectors and therapeutic implications. EMBO Rep 7:149-53 (2006) doi:10.1038/sj.embor.7400627
* Takimoto E. Cyclic GMP-dependent signaling in cardiac myocytes. Circ J 76:1819-25 (2012) doi:10.1253/circj.CJ-12-0664
* Hofmann F et al. Function of cGMP-dependent protein kinases as revealed by gene deletion. Physiol Rev 86:1-23 (2006) doi:10.1152/physrev.00015.2005
* Kuebler WM. The Janus-faced regulation of endothelial permeability by cyclic GMP. Am J Physiol Lung Cell Mol Physiol 301:L157-60 (2011) doi:10.1152/ajplung.00192.2011
* Schlossmann J and Desch M. IRAG and novel PKG targeting in the cardiovascular system. Am J Physiol Heart Circ Physiol 301:H672-82 (2011) doi:10.1152/ajpheart.00198.2011
* Murthy KS. Signaling for contraction and relaxation in smooth muscle of the gut. Annu Rev Physiol 68:345-74 (2006) doi:10.1146/annurev.physiol.68.040504.094707
* Sanders KM et al. Regulation of gastrointestinal motility--insights from smooth muscle biology. Nat Rev Gastroenterol Hepatol 9:633-45 (2012) doi:10.1038/nrgastro.2012.168
* Gao Y. The multiple actions of NO. Pflugers Arch 459:829-39 (2010) doi:10.1007/s00424-009-0773-9
* Wang X and Robinson PJ. Cyclic GMP-dependent protein kinase and cellular signaling in the nervous system. J Neurochem 68:443-56 (1997) PMID:9003029
* Tsai EJ and Kass DA. Cyclic GMP signaling in cardiovascular pathophysiology and therapeutics. Pharmacol Ther 122:216-38 (2009) doi:10.1016/j.pharmthera.2009.02.009
* Villanueva C and Giulivi C. Subcellular and cellular locations of nitric oxide synthase isoforms as determinants of health and disease. Free Radic Biol Med 49:307-16 (2010) doi:10.1016/j.freeradbiomed.2010.04.004
* Schlossmann J and Hofmann F. cGMP-dependent protein kinases in drug discovery. Drug Discov Today 10:627-34 (2005) doi:10.1016/S1359-6446(05)03406-9
* Kass DA et al. Phosphodiesterase type 5: expanding roles in cardiovascular regulation. Circ Res 101:1084-95 (2007) doi:10.1161/CIRCRESAHA.107.162511
* Uckert S et al. Update on phosphodiesterase (PDE) isoenzymes as pharmacologic targets in urology: present and future. Eur Urol 50:1194-207; discussion 1207 (2006) doi:10.1016/j.eururo.2006.05.025
* Yan C et al. Functional interplay between angiotensin II and nitric oxide: cyclic GMP as a key mediator. Arterioscler Thromb Vasc Biol 23:26-36 (2003) doi:10.1161/01.ATV.0000046231.17365.9D
* McKinsey TA and Kass DA. Small-molecule therapies for cardiac hypertrophy: moving beneath the cell surface. Nat Rev Drug Discov 6:617-35 (2007) doi:10.1038/nrd2193
* Koitabashi N et al. Cyclic GMP/PKG-dependent inhibition of TRPC6 channel activity and expression negatively regulates cardiomyocyte NFAT activation Novel mechanism of cardiac stress modulation by PDE5 inhibition. J Mol Cell Cardiol 48:713-24 (2010) doi:10.1016/j.yjmcc.2009.11.015
* Costa AD et al. cGMP signalling in pre- and post-conditioning: the role of mitochondria. Cardiovasc Res 77:344-52 (2008) doi:10.1093/cvr/cvm050
* Boengler K et al. Loss of cardioprotection with ageing. Cardiovasc Res 83:247-61 (2009) doi:10.1093/cvr/cvp033
* Gao Y et al. Preservation of cGMP-induced relaxation of pulmonary veins of fetal lambs exposed to chronic high altitude hypoxia: role of PKG and Rho kinase. Am J Physiol Lung Cell Mol Physiol 295:L889-96 (2008) doi:10.1152/ajplung.00463.2007
* Li Z et al. A mitogen-activated protein kinase-dependent signaling pathway in the activation of platelet integrin alpha IIbbeta3. J Biol Chem 276:42226-32 (2001) doi:10.1074/jbc.M106129200
* Xie J et al. Cardioprotection by Klotho through downregulation of TRPC6 channels in the mouse heart. Nat Commun 3:1238 (2012) doi:10.1038/ncomms2240
